Working model of neuronal TIA1's function in EAE mice
TIA1‐Mediated Stress Granules Promote the Neuroinflammation and Demyelination in Experimental Autoimmune Encephalomyelitis through Upregulating IL‐31RA Signaling. Xin Hua, et al. Adv Sci (Weinh). 2025 Apr;12(14). PMC11984900, S1

A working model of neuronal TIA1's function in EAE mice. In EAE mice, TIA1 is translocated from the nucleus to the cytoplasm, facilitating SGs formation in neurons, inciting CNS inflammatory infiltration, and precipitating axonal demyelination. TIA1 knockout in the CNS of EAE mice yields a notable diminution in neuronal SGs, mitigates CNS inflammatory infiltration, and curtails axonal demyelination. Mechanistically, CNS‐specific TIA1 knockout engenders a reduction in IL‐31RA expression within spinal cord neurons, triggering a cascade that includes the downregulation of the PI3K/AKT signaling pathway, remediation of autophagy impairments, enhanced degradation of SGs, and a decrease in the chronic accumulation of SGs. These effects collectively contribute to alleviating neuroinflammation and myelin degradation associated with EAE. Created using Biorender.com

Candidate Homo sapiens genes, from OCR of the figure and alias matching: TIA1, IL31RA, PIK3CA, PIK3CB, PIK3CD, PIK3CG, PIK3R3, PIK3R4, PIK3R5, PIK3R6, PIK3R1, PIK3R2, AKT1, AKT2, AKT3, FBN1, SKI
